Relations of Homo sapiens LINC01150 in Comparative Toxicogenomics Database, through Pathway Commons

LINC01150 is affected by Lactic Acid [PMID 30851411].